Type: complex
Organism: Homo sapiens

Curated causal relations that act on it:
- FIG4 (Polyphosphoinositide phosphatase) is a component of [this complex].
  Evidence (PMID 17556371; Homo sapiens, HEK-293 cell): Here we have identified and characterized Sac3, a Sac domain phosphatase, as the Fig4 mammalian counterpart. Endogenous Sac3, a widespread 97-kDa protein, formed a stable ternary complex with ArPIKfyve and PIKfyve. Sac3 assembles with PIKfyve and ArPIKfyve in a stable ternary complex and controls PtdIns(3,5)P2 levels.
- PIKFYVE (1-phosphatidylinositol 3-phosphate 5-kinase) is a component of [this complex].
  Evidence (PMID 17556371; Homo sapiens, HEK-293 cell): Here we have identified and characterized Sac3, a Sac domain phosphatase, as the Fig4 mammalian counterpart. Endogenous Sac3, a widespread 97-kDa protein, formed a stable ternary complex with ArPIKfyve and PIKfyve. Sac3 assembles with PIKfyve and ArPIKfyve in a stable ternary complex and controls PtdIns(3,5)P2 levels.
- VAC14 (Protein VAC14 homolog) is a component of [this complex].
  Evidence (PMID 17556371; Homo sapiens, HEK-293 cell): Here we have identified and characterized Sac3, a Sac domain phosphatase, as the Fig4 mammalian counterpart. Endogenous Sac3, a widespread 97-kDa protein, formed a stable ternary complex with ArPIKfyve and PIKfyve. Sac3 assembles with PIKfyve and ArPIKfyve in a stable ternary complex and controls PtdIns(3,5)P2 levels.

Regulated entity: PAS complex
Identifier: SIGNOR-C190
Members: VAC14, FIG4, PIKFYVE